3-hydroxy-3-methyl-butanal (cpd35901) in ModelSEED biochemistry

formula C5H10O2, charge 0, mass 102.133; SMILES CC(C)(O)CC=O; InChIKey FXFBPKDQLDOIRG-UHFFFAOYSA-N

MetaCyc CPD-19088

Formed in:
- NAD + 3-methyl-1,3-butanediol <=> NADH + H+ + 3-hydroxy-3-methyl-butanal (rxn40636)
Consumed in:
- H2O + NAD + 3-hydroxy-3-methyl-butanal => NADH + 2 H+ + 3-hydroxy-3-methylbutanoate (rxn42966)